MNXR119553: monacolin J acid methylbutanoate transferase

Reaction: monacolin J carboxylate + O-[S-2-methylbutenoylpantetheine-4'-phosphoryl]serine residue = lovastatin carboxylate + a holo-2-methylbutanoyl-[polyketide synthase]
Mass and charge balanced.
EC numbers: 2.3.1.238 (monacolin J acid methylbutanoate transferase)

The same reaction in each source database:
- MetaCyc RXN-15694: monacolin J acid + (S)-2-methylbutanoyl-[2-methylbutanoate polyketide synthase] => lovastatin acid + a holo-2-methylbutanoyl-[polyketide synthase]
